MNXR189548: Enoyl Coenzyme A Hydratase

Reaction: (2E,9Z)-octadecadienoyl-CoA + H2O = (3S)-hydroxy-(9Z-octadecenoyl)-CoA
Mass and charge balanced.
Compounds:
- (2E,9Z)-octadecadienoyl-CoA (MNXM1101947; chebi:77553), C39H62N7O17P3S, charge -4, SMILES CCCCCCCC/C=C\CCCCC/C=C/C(=O)SCCNC(=O)CCNC(=O)[C@H](O)C(C)(C)COP(=O)([O-])OP(=O)([O-])OC[C@H]1O[C@@H](N2C=NC3=C2N=CN=C3N)[C@H](O)[C@@H]1OP(=O)([O-])[O-]
- H2O (WATER; mnx:WATER), H2O, charge 0, SMILES [H]O[H]
- (3S)-hydroxy-(9Z-octadecenoyl)-CoA (MNXM1101975; chebi:87687), C39H64N7O18P3S, charge -4, SMILES CCCCCCCC/C=C\CCCCC[C@H](O)CC(=O)SCCNC(=O)CCNC(=O)[C@H](O)C(C)(C)COP(=O)([O-])OP(=O)([O-])OC[C@H]1O[C@@H](N2C=NC3=C2N=CN=C3N)[C@H](O)[C@@H]1OP(=O)([O-])[O-]
EC numbers: 4.2.1.17 (enoyl-CoA hydratase)

The same reaction in each source database:
- BiGG HMR_3343 (Enoyl Coenzyme A Hydratase): (S)-3-Hydroxyoleyleoyl Coenzyme A = H2O H2O + Trans,Cis-Octadeca-2,9-Dienoyl Coenzyme A
- BiGG r1474 (Long-Chain-Acyl Coenzyme A Dehydrogenase): (S)-3-Hydroxyoleyleoyl Coenzyme A = H2O H2O + Trans,Cis-Octadeca-2,9-Dienoyl Coenzyme A
- MetaCyc RXN-17776: (S)-3-hydroxy-(9Z)-octadecenoyl-CoA <=> (2E,9Z)-octadec-2,9-enoyl-CoA + H2O
- Rhea 47424: (2E,9Z)-octadecadienoyl-CoA + H2O = (3S)-hydroxy-(9Z-octadecenoyl)-CoA
- ModelSEED rxn40905: (S)-3-hydroxy-(9Z)-octadecenoyl-CoA = H2O + (2E,9Z)-octadecenoyl-CoA
- VMH HMR_3343: Water + Trans,Cis-Octadeca-2,9-Dienoyl Coenzyme A => (S)-3-Hydroxyoleyleoyl Coenzyme A
- VMH r1474: Water + Trans,Cis-Octadeca-2,9-Dienoyl Coenzyme A => (S)-3-Hydroxyoleyleoyl Coenzyme A
